Ak4 (MGI:MGI:87979)
Organism: Mus musculus
Type: Gene Ontology causal activity model

Other statements:
- Ak4 (located in mitochondrion (part of brain)) [high throughput direct assay: PMID 14651853]
- Ak4 (located in mitochondrion (part of heart)) [high throughput direct assay: PMID 14651853]
- Ak4 (located in mitochondrion (part of liver)) [high throughput direct assay: PMID 14651853]
- Ak4 (located in mitochondrion (part of metanephros)) [high throughput direct assay: PMID 14651853]
- Ak4 (located in mitochondrion) [high throughput direct assay: PMID 18614015]